Sine oculis homeobox 1 gene expression, increased
Key event 2329, AOP-Wiki

Level of organisation: Molecular
Cell type: precursor cell
Component: process gene expression (GO:0010467), object homeobox protein SIX1 (PR:000014896), action increased
Upstream events: Agonism, Estrogen receptor
Downstream events: Sine oculis homeobox 1 protein expression, increased
Taxa (evidence): Homo sapiens (high), Sus scrofa (high), Gallus gallus (high), Xenopus sp. (high), Danio rerio (high), Mus musculus (high)
Life stages: Embryo (high), Adult (high), Fetal (high)
Sex: Unspecific (high)

Part of:
- Early-life estrogen receptor agonism leading to endometrial adenosquamous carcinoma via promotion of sine oculis homeobox 1 progenitor cells (AOP 167, as key event)

How it works:
The sine oculis homeobox homolog (SIX1) gene encodes a transcription factor that plays a central role during organ and tissue formation during embryonic development. SIX1 expression occurs at a high level during this period and can be found in progenitor cells in muscle, organ, and epithelial tissues (Suen et al., 2019 and Xu et al., 2003). In normal adults, SIX1 expression is minimal or non-existent and generally localized in specific tissues like skeletal muscle satellite cells (Madani 2022). SIX1 has been shown to be upregulated in adults with various tissue and organ cancers e.g., breast, cervical, uterine, liver, colon, lung etc… (McCoy et al., 2009 and Balçık-Erçin et al., 2023).

How it is measured or detected:
Quantitative PCR and RNA sequencing for general expression.
In situ hybridization to measure localiztion of SIX1 mRNA in tissue.

Taxonomic applicability:
Taxonomic Applicability
This gene is highly conserved among vertebrates for its role in tissue development. Orthologs and SIX family genes are conserved in some bilaterian invertebrates for the same reason. Measurements of SIX1 transcript levels have been made across vertebrates broadly including rodents, fish, birds, and amphibians. SIX1 homologs and SIX-family transcription factors are expressed and have been measured in in invertebrates as well, e.g., C. elegans, D. melanogaster (Cheyette et al., 1994 and Vidal et al., 2022). SeqAPASS results for taxaonomc conservation is attached for SIX1a (NP_001009904.1), SIX1b (NP_996978.1), and SIX1 (NP_005973.1) as SIX1 SeqAPASS.csv.
Lifestage Applicability
Specifically in mice, chickens, Xenopus, and Danio sp. SIX1 has been measured during embyogenesis and, when re-activated in adults under certain conditions. Expression of this gene is not sex specific.
Sex Applicability
Expression of this gene is not sex specific.

References:
Balçık-Erçin, P., Aysan, A., Salık, N., & Erciyas, E. (2023). SIX1 Downregulation Suppresses Self-renewal Capacity and THY1 Expression in Hepatocellular Carcinoma and SIX1 Dominate the Survival in Liver Cancer. The Turkish Journal of Gastroenterology, 34(8), 881.
Bricaud, O., & Collazo, A. (2006). The transcription factor six1 inhibits neuronal and promotes hair cell fate in the developing zebrafish (Danio rerio) inner ear. Journal of Neuroscience, 26(41), 10438-10451.
Cheyette, B. N., Green, P. J., Martin, K., Garren, H., Hartenstein, V., & Zipursky, S. L. (1994). The Drosophila sine oculis locus encodes a homeodomain-containing protein required for the development of the entire visual system. Neuron, 12(5), 977-996.
Coletta, R. D., McCoy, E. L., Burns, V., Kawakami, K., McManaman, J. L., Wysolmerski, J. J., & Ford, H. L. (2010). Characterization of the Six1 homeobox gene in normal mammary gland morphogenesis. BMC developmental biology, 10(1), 4.
Madani, R. (2022). The regulation of myogenesis by SIX homeoproteins and the role of SIX-1 cofactor, LRRFIP2, in satellite cells during skeletal muscle regeneration (Doctoral dissertation, Université Paris Cité).
McCoy, E. L., Iwanaga, R., Jedlicka, P., Abbey, N. S., Chodosh, L. A., Heichman, K. A., ... & Ford, H. L. (2009). Six1 expands the mouse mammary epithelial stem/progenitor cell pool and induces mammary tumors that undergo epithelial-mesenchymal transition. The Journal of clinical investigation, 119(9), 2663-2677.
Suen, A. A., Jefferson, W. N., Wood, C. E., & Williams, C. J. (2019). SIX1 regulates aberrant endometrial epithelial cell differentiation and cancer latency following developmental estrogenic chemical exposure. Molecular Cancer Research, 17(12), 2369-2382.
Vidal, B., Gulez, B., Cao, W. X., Leyva-Díaz, E., Reilly, M. B., Tekieli, T., & Hobert, O. (2022). The enteric nervous system of the C. elegans pharynx is specified by the Sine oculis-like homeobox gene ceh-34. Elife, 11, e76003.
Wu, W., Huang, R., Wu, Q., Li, P., Chen, J., Li, B., & Liu, H. (2014). The role of Six1 in the genesis of muscle cell and skeletal muscle development. International journal of biological sciences, 10(9), 983.
Xu, P. X., Zheng, W., Huang, L., Maire, P., Laclef, C., & Silvius, D. (2003). Six1 is required for the early organogenesis of mammalian kidney.